isobutylamine N-monooxygenase
KEGG ortholog K21281
Symbol: vlmH
EC: 1.14.14.30

Functional classification:
* KEGG Orthology (KO) > Not Included in Pathway or Brite > Unclassified: metabolism > Enzymes with EC numbers
* Enzymes > 1. Oxidoreductases > 1.14  Acting on paired donors, with incorporation or reduction of molecular oxygen > 1.14.14  With reduced flavin or flavoprotein as one donor, and incorporation of one atom of oxygen into the other donor > 1.14.14.30  isobutylamine N-monooxygenase

Cross-references:
* COG: COG1960

References:
* Parry RJ et al. Cloning, analysis, and overexpression of the gene encoding isobutylamine N-hydroxylase from the valanimycin producer, Streptomyces viridifaciens. J Bacteriol 179:409-16 (1997) PMID:8990292
